# CYLD-DDX58-SDC4 complex

Organism: Homo sapiens
Source: CORUM
Cell line: HEK293 cells, HeLa cells, infected with Sendai virus
Purification: anti tag coimmunoprecipitation
Reference: PMID 27279133

SDC4 recruits CYLD and RIG-I to form a large complex in a perinuclear pattern post viral infection to potentiate the K63-linked deubiquitination of RIG-I and slow down RIG-I-mediated antiviral signalling. This process is necessary for balancing antiviral signaling to avoid deleterious effects on host cells.

Subunits (3):
- CYLD (CYLD lysine 63 deubiquitinase): Ubiquitin carboxyl-terminal hydrolase CYLD
- RIGI (RNA sensor RIG-I): Antiviral innate immune response receptor RIG-I
- SDC4 (syndecan 4): Syndecan-4

Synonyms: RIG-I-SDC4-CYLD complex
Functions: pattern recognition receptor signaling pathway; negative regulation of type I interferon production; negative regulation of interferon-beta production; negative regulation of RIG-I signaling pathway; innate immune response; defense response to virus; positive regulation of protein deubiquitination
